Organism: Homo sapiens

Complexes listed under this subunit:
1. [this subunit] x2 [PDB; PDB:2h8r]

Subunit: HNF1B